csk (ZFIN:ZDB-GENE-061103-493)
Organism: Danio rerio
Type: Gene Ontology causal activity model

Annotated activities:
- csk acts causally upstream of or within convergent extension involved in gastrulation [mutant phenotype: PMID 17157484]